PDZD4: innate immunity interactions
Curated in InnateDB. Organism: Homo sapiens.

APP physically associates with PDZD4 (physical association). protein array, PMID 21832049